Casini2022 - genome scale metabolic model (iMTD22IC) of Methanothermobacter thermautotrophicus Delta H (BioModels MODEL2211290001): Methanogenesis: Transport reaction
Organism: Methanothermobacter thermautotrophicus str. Delta H
3 reactions.

- CO2 [extracellular] ⇌ CO2 [cytosol]. transport of CO2 into the cell, no gene assigned.
- methane [cytosol] ⇌ methane [extracellular]. transport of CH4 out of the cell, no gene assigned.
- H2, dihydrogen [extracellular] ⇌ H2, dihydrogen [cytosol]. transport of H2 into the cell, no gene assigned.